tazarotene
Chlorocebus aethiops, Comparative Toxicogenomics Database, MeSH C086827

Tazarotene results in increased activity of protein:
- RARB (PMID 15383624)
